MNXR158384: Alpha-N-Acetylneuraminate Alpha-2, 8-Sialyltransferase

Reaction: CMP + GD2 (homo sapiens) = Ganglioside GM2 (homo sapiens) + CMP-N-acetyl-beta-neuraminate
Not balanced or not checked.

The same reaction in each source database:
- BiGG HMR_0851 (Alpha-N-Acetylneuraminate Alpha-2, 8-Sialyltransferase): CMP C9H12N3O8P + H+ + GD2 (homo sapiens) = CMP-N-acetylneuraminate + Ganglioside GM2 (homo sapiens)
